Regulation of SphK1 signalling
The role of sphingolipid signalling in diabetes-associated pathologies (Review). Mei Li Ng, et al. Int J Mol Med. 2017 Feb;39(2):243-252. PMC5358714, Figure 1

Regulation of SphK1 signalling. SphK1 is located mainly in the cytoplasm. Various agonists (such as phorbol ester and TNF-α) induce activation of SphK1 phosphorylation, activation and translocation to plasma membrane. This relocation is mediated by interaction with CIB1. S1P is exported from the cells and binds to S1P receptors (S1P1–5) to activate classical GPCR signalling pathways, leading to control of cell survival, proliferation and migration. Alternatively, S1P binds to TRAF2 intracellularly and activates the NF-κB pathway and its downstream targets. SphK, sphingosine kinase; CIB1, calcium and integrin-binding protein 1; S1P, sphingosine-1-phosphate; GPCR, G protein-coupled receptor; TRAF2, TNF receptor-associated factor 2; NF-κB, nuclear factor κ-light-chain-enhancer of activated B cells; PLC, phospholipase C; PP2A, protein phosphatase-2A.
